Pathway figure: Cycle of CcmABCD structures and functions
Paper: Structures of the CcmABCD heme release complex at multiple states. Jiao Li, et al. Nat Commun. 2022;13:6422. PMC9616876, F6

Caption: The general function of CcmABCD is to attach heme to the periplasmic heme chaperone, CcmE, in the System I cyt c maturation pathway. Structures presented here provide the molecular basis for this function. The hypothetical cycle begins (#1) with CcmABCD containing all substrates: heme liganded by CcmC P-His1 and P-His2, the His130E adduct to vinyl 2 of heme, and two ATP molecules bound by a CcmA dimer in the closed NBD state. The structures represented by #1 to #4 are discussed in the text, whereby hydrolysis of ATP leads to the CcmB:CcmC interaction that pulls P-His2 (and the CcmC outer TM5) towards CcmB1. This in turn allows the Tyr134E to ligand the heme iron (i.e., a P-His2 to Tyr134E ligand switch) and release as holoCcmE (see #4). Note that the conformational changes induced by ATP hydrolysis that lead to major movements of CcmC P-His2/TM5 could occur at #2 or #3. See Supplementary Movie for a 30 s representation using the structures for the cycle and ATPase-based release of holoCcmE.
